MNXR117694: 3 beta-hydroxyglycycrrhetinate dehydrogenase

Reaction: glycyrrhetinate (MNXM1365666) + NADP(+) (MNXM5) = H(+) (MNXM1) + 3-oxoglycyrrhetinate (MNXM3490) + NADPH (MNXM738702)
Mass and charge balanced.
Compounds:
- glycyrrhetinate (MNXM1365666; chebi:17573), C30H45O4, charge -1, SMILES CC1(C)[C@@H](O)CC[C@]2(C)[C@H]3C(=O)C=C4[C@@H]5C[C@@](C)(C(=O)[O-])CC[C@]5(C)CC[C@@]4(C)[C@]3(C)CC[C@@H]12
- NADP(+) (MNXM5; chebi:58349), C21H25N7O17P3, charge -3, SMILES NC(=O)C1=CC=C[N+]([C@@H]2O[C@H](COP(=O)([O-])OP(=O)([O-])OC[C@H]3O[C@@H](N4C=NC5=C4N=CN=C5N)[C@H](OP(=O)([O-])[O-])[C@@H]3O)[C@@H](O)[C@H]2O)=C1
- H(+) (MNXM1; mnx:PROTON), H, charge 1, SMILES [H+]
- 3-oxoglycyrrhetinate (MNXM3490; chebi:57760), C30H43O4, charge -1, SMILES CC1(C)C(=O)CC[C@]2(C)[C@H]3C(=O)C=C4[C@@H]5C[C@@](C)(C(=O)[O-])CC[C@]5(C)CC[C@@]4(C)[C@]3(C)CC[C@@H]12
- NADPH (MNXM738702; chebi:57783), C21H26N7O17P3, charge -4, SMILES NC(=O)C1=CN([C@@H]2O[C@H](COP(=O)([O-])OP(=O)([O-])OC[C@H]3O[C@@H](N4C=NC5=C4N=CN=C5N)[C@H](OP(=O)([O-])[O-])[C@@H]3O)[C@@H](O)[C@H]2O)C=CC1
EC numbers: 1.1.1.-; 1.1.1.393 (3beta-hydroxycholanate 3-dehydrogenase (NADP(+)))

The same reaction in each source database:
- MetaCyc RXN-12687: glycyrrhetinate + NADP+ <= 3-oxoglycyrrhetinate + NADPH + H+
- ModelSEED rxn23104 (3 beta-hydroxyglycycrrhetinate dehydrogenase; RXN-12687.c): NADP + Enoxolone = NADPH + H+ + 3-Oxoglycyrrhetinate
- ModelSEED rxn40771: NADP + 3-beta-hydroxyglycyrrhetinate = NADPH + H+ + 3-Oxoglycyrrhetinate
